MNXR119174: protein-N(pi)-phosphohistidine--D-fructose phosphotransferase

Reaction: alpha-D-fructose (MNXM1105811) [side 1] + an [HPr protein]-Npi-phospho-L-histidine (MNXM162243) [side 2] = alpha-D-fructofuranose 1-phosphate (MNXM148874) [side 2] + an [HPr]-L-histidine (MNXM162244) [side 2]
Mass and charge balanced. Transport between compartments.
Compounds:
- alpha-D-fructose (MNXM1105811; chebi:37720), C6H12O6, charge 0, SMILES OC[C@H]1O[C@@](O)(CO)[C@@H](O)[C@@H]1O
- an [HPr protein]-Npi-phospho-L-histidine (MNXM162243; metacycM:Hpr-pi-phospho-L-histidines), C6H6N3O4P*2, charge -2, SMILES [*]N[C@@H](CC1=CN=CN1P(=O)([O-])[O-])C([*])=O
- alpha-D-fructofuranose 1-phosphate (MNXM148874; metacycM:CPD-16154), C6H11O9P, charge -2, SMILES O=P([O-])([O-])OC[C@]1(O)O[C@H](CO)[C@@H](O)[C@@H]1O
- an [HPr]-L-histidine (MNXM162244; metacycM:Hpr-Histidine), C6H7N3O*2, charge 0, SMILES [*]N[C@@H](CC1=CNC=N1)C([*])=O
EC numbers: 2.7.1.202 (protein-N(pi)-phosphohistidine--D-fructose phosphotransferase)

The same reaction in each source database:
- MetaCyc RXN-15152: an [HPr protein]-Npi-phospho-L-histidine [inside] + alpha-D-fructofuranose [outside] => alpha-D-fructofuranose 1-phosphate [inside] + an [HPr]-L-histidine [inside]
